Olfr1100 (MGI:MGI:3030934)
GO-CAM causal activity model. Organism: Mus musculus.

Annotated activities:
- Or8h10 acts causally upstream of or within G protein-coupled receptor signaling pathway [sequence alignment: PMID 14611657]
- Or8h10 acts causally upstream of or within sensory perception of smell [sequence alignment: PMID 14611657]
- Or8h10 has olfactory receptor activity [sequence alignment: PMID 14611657]
Other statements:
- Or8h10 (located in membrane) [sequence alignment: PMID 14611657]